# AKT1 (AKT serine/threonine kinase 1)

Organism: Homo sapiens
Source: PhosphoSitePlus kinase-substrate dataset
Notation: residue and position, then seven residues on each side, with modifiable residues in lower case

Substrates (266):
- SIK1: S435 VFRPRPVsPsSLLDT (in vivo and in vitro); T182 kSGEPLStWCGSPPY in Pkinase (in vitro)
- UBE2I: T35 PTKNPDGtMNLMNWE in UQ_con (in vivo and in vitro)
- ALYREF: T219 GGGtrRGtRGGARGR in FoP_duplication (in vivo and in vitro); S34 RGRGrAGsQGGrGGG (in vitro)
- AKT1: S246 LSRERVFsEDRARFY in Pkinase (in vitro); T72 tERPRPNtFIIRCLQ in PH (in vitro)
- HSF1: S230 PkYSRQFsLEHVHGS (in vivo and in vitro); T527 PPKAkDPtVS_____ in Vert_HS_TF (in vitro); S326 ssVDtLLsPTALIDs in Vert_HS_TF (in vivo and in vitro); T142 DsVTKLLtDVQLMKG (in vitro)
- CBY1: S20 TPPRKsAsLSNLHsL in Chibby (in vitro)
- KRT19 (keratin 19): S35 GVAFrAPsIHGGsGG (in vivo and in vitro)
- USP10: T674 VEIsRRVtLEkLPPV in UCH (in vivo and in vitro)
- PRKAA1: S494 GtAtPQRsGsVsNyR in AdenylateSensor (in vivo); S496 AtPQRsGsVsNyRSC in AdenylateSensor (in vitro)
- FOXO3: S253 APRRRAVsMDNSNkY (in vitro, mouse kinase); T32 QsRPRsCtWPLQRPE (in vivo, rat kinase); S253 APRRRAVsMDNSNkY (in vivo, rat kinase); T32 QsRPRsCtWPLQRPE (in vivo and in vitro); S253 APRRRAVsMDNSNkY (in vivo and in vitro)
- MITF: S516 KtssRRssMSMEETE in DUF3371 (in vivo and in vitro)
- EPHA2: S897 RVsIRLPstsGsEGV (in vivo)
- CDCA7: T163 SRRPRRRtFPGVASR (in vivo and in vitro)
- ACAP1: S554 sIRPRPGsLRSkPEP (in vivo and in vitro)
- TSPYL5: T120 SERLAADtVFVGTAG (in vivo)
- PIP5K1C: S555 RYRRRtQssGQDGRP (in vivo and in vitro)
- KDM5A: S1255 CLTERAMsWQDRARQ (in vitro); S287 RQRKGtLsVNFVDLY (in vitro); T285 QMRQRKGtLsVNFVD (in vitro); T1225 SRRPRLEtILSLLVS (in vitro); S225 TRRVkTQsESGDVSR (in vitro)
- SCYL1: T469 sTRHRVLtSAFSRAT (in vivo and in vitro)
- HES5: S35 RRDRINssIEQLKLL in HLH (in vivo); S34 MRRDRINssIEQLKL in HLH (in vivo)
- CDK2: T39 LkKIRLDtETEGVPs in Pkinase (in vivo and in vitro)
- WT1: S67 GRRsRGAsGsEPQQM (in vivo and in vitro)
- RALGAPA2: T715 PMRFRsAttSGAPGV (in vivo); S486 SsWGRTYsFtSAMsR (in vivo)
- KRT8: S432 sAyGGLtsPGLsysL (in vivo)
- NQO1: T128 FIGEFAytyAAMyDk in Flavodoxin_2 (in vivo and in vitro); S40 kGWEVVEsDLyAMNF in Flavodoxin_2 (in vitro)
- PTPN1 (protein tyrosine phosphatase non-receptor type 1): S50 RNRyRDVsPFDHsRI in Y_phosphatase (in vivo and in vitro)
- PFKFB2: S466 PVRMRRNsFtPLssS (in vivo and in vitro); S483 IRRPRNysVGsRPLK (in vivo and in vitro)
- SH3BP4: S246 FRsKRsYsLsELsVL (in vivo)
- MXD1: S145 IERIRMDsIGSTVSS (in vivo and in vitro)
- SSB: T389 VKRAREEtDkEEPAS (in vivo and in vitro)
- VDAC2: S48 DVKtksCsGVEFSts in Porin_3 (in vivo)
- NLRP3: S5 ___MKMAsTRCKLAR (in vivo)
- XIAP: S87 VGRHRKVsPNCRFIN in BIR (in vivo and in vitro)
- SKP2: S72 PPRkRLkskGsDkDF (in vivo)
- EGFR: S229 rCrGKSPsDCCHNQC in Furin-like (in vivo and in vitro)
- SMAD3: T179 PQSNIPEtPPPGYLS (in vivo)
- CYCS: Y47 ktGQAPGysytAANk in Cytochrom_C (in vivo and in vitro)
- CDKN1A: S146 GRkRRQtsMTDFyHs (in vivo and in vitro); T145 QGRkRRQtsMTDFyH (in vivo and in vitro)
- TERF1: T358 KKESRRAtESRIPVS (in vivo and in vitro); T273 sKRTRtItSQDKPSG (in vivo and in vitro)
- STK3: T384 GtMKRNAtsPQVQRP (in vivo and in vitro); T117 IIRLRNktLIEDEIA in Pkinase (in vivo and in vitro)
- BAX: S184 VAGVLTAsLtIWKKM in TM (in vivo)
- TBC1D4: S318 EFRsRCssVtGVQRR in PID (in vivo and in vitro); S570 AKRsLtssLENIFsr (in vitro); S751 EGRKRtsstCsNEsL (in vitro); S341 QPRRRHAsAPsHVQP in PID (in vitro); T642 QFRRRAHtFsHPPss (in vivo and in vitro); T568 NKAKRsLtssLENIF (in vitro); S588 RMRGRLGsVDsFERs (in vivo and in vitro); S666 GRAQGVRsPLLRQSS (in vitro)
- HNRNPA1: S199 sQrGrsGsGNFGGGr (in vivo and in vitro)
- FOXA2 (forkhead box A2): T156 KTYRRSYtHAKPPYS in Forkhead_N (in vivo)
- TBC1D7: S124 GkLPRsPsFPLEPDD (in vivo and in vitro)
- EDC3: S161 sFRRRHNsWssssRH in Edc3_linker (in vivo)
- PPP1CA: T320 NPGGRPItPPRNsAK (in vitro)
- HSPB1: S82 RALsRQLssGVsEIr (in vivo and in vitro)
- CDKN1B: T157 GIRkrPAtDDSSTQN (in vivo and in vitro); T198 PGLRRRQt_______ (in vivo and in vitro); S10 NVRVSNGsPsLErMD (in vivo and in vitro)
- ELAVL1: S100 VSYARPSsEVIkDAN (in vivo and in vitro)
- RUNX2 (RUNX family transcription factor 2): S196 GRSGRGKsFtLtITV in Runt (in vitro); T198 SGRGKsFtLtITVFT in Runt (in vitro); T200 RGKsFtLtITVFTNP in Runt (in vitro); S28 PSTsRRFsPPSssLQ (in vitro)
- S1PR1: T236 RTRSRRLtFRKNISK in 7tm_1 (in vivo and in vitro)
- SLC9A1: S703 MsRARIGsDPLAyEP (in vitro); S648 KTRQRLRsYNRHtLV in NEXCaM_BD (in vitro); S796 QRIQRCLsDPGPHPE (in vitro)
- PLCG1: S1248 HGrAREGsFEsRyQQ (in vivo)
- MVD: S96 LARKRRNsRDGDPLP (in vivo)
- H3C14: T45 PHryrPGtVALrEIR in Histone (in vivo)
- MAP3K8: S400 EDQPRCQsLDSALLE (in vitro)
- NUCLEOLIN: T641 EIDGNkVtLDWAkPK in RRM_1 (in vivo); T707 HKPQGKKtKFE____ (in vivo)
- MAP2K4: S80 IERLRtHsIESSGkL (in vivo and in vitro)
- BECN1: S295 FRLGRLPsVPVEWNE in APG6 (in vivo and in vitro); S234 AQyQREysEFkRQQL in APG6_N (in vivo)
- FBXW7: S227 QQRRRITsVQPPTGL (in vivo)
- BRCA1: S694 QTSKRHDsDTFPELk (in vivo and in vitro); T509 LKRKRRPtsGLHPED (in vivo and in vitro)
- TMIGD2: S220 GKDQRGQsIyStSFP (in vivo and in vitro)
- AR: S215 SGRAREAsGAPtsSK in Androgen_recep (in vivo and in vitro); S792 CVRMRHLsQEFGWLQ in Hormone_recep (in vivo and in vitro)
- ZBTB33: T606 yLSDRSStIPAMkDD (in vivo)
- PPAT (phosphoribosyl pyrophosphate amidotransferase): T397 DSIVRGNtIsPIIkL in Pribosyltran (in vitro)
- TFEB: S467 KASsRRssFsMEEGD in DUF3371 (in vivo and in vitro)
- IRAK1: T100 LRARDIItAWHPPAP in Death (in vitro)
- NHEJ1: T181 LIRDRLktEPFEENS (in vivo and in vitro)
- RPS6: S236 AKRRRLssLRAstsK (in vivo)
- CTNNB1: S552 QDtQRRtsMGGtQQQ (in vivo and in vitro)
- VCP: S352 AAtNRPNsIDPALRR in AAA (in vivo and in vitro); S746 AMRFARRsVsDNDIr in Vps4_C (in vivo and in vitro); S748 RFARRsVsDNDIrky in Vps4_C (in vivo and in vitro)
- EP300: S1834 MLRRRMAsMQRTGVV (in vivo and in vitro)
- FLII (FLII actin remodeling protein): S436 RLRRRKDsAQDDQAK (in vivo)
- RPL7A: T106 AHkYRPEtkQEKKQR (in vivo)
- ARHGAP19: S422 QkRARsRsFsGLIkR (in vivo)
- CCDC88A: S1417 INRERQksLtLtPTR (in vivo and in vitro)
- FLNA: S2152 tRRRRAPsVANVGsH in Filamin (in vivo)
- TAL1: T90 EARHRVPttELCRPP (in vivo and in vitro)
- NF2 (NF2, moesin-ezrin-radixin like (MERLIN) tumor suppressor): S315 MRRRKADsLEVQQMk in FERM_C (in vitro, rat kinase); T230 AIRNKKGtELLLGVD in FERM_C (in vitro, rat kinase); S315 MRRRKADsLEVQQMk in FERM_C (in vivo); S518 DTDMKRLsMEIEKEK in ERM_C (in vivo); T230 AIRNKKGtELLLGVD in FERM_C (in vivo); S10 GAIASRMsFSsLkRK (in vivo and in vitro)
- PDK1 (pyruvate dehydrogenase kinase 1): T346 APRPRVEtsRAVPLA in HATPase_c (in vitro)
- PLD2: T175 NyLNRLLtMSFyRNY in PX (in vivo)
- CREBBP: T1871 LMRRRMAtMNtRNVP (in vivo and in vitro)
- BCL10 (BCL10 immune signaling adaptor): S231 PLRsRtVsRQ_____ (in vitro); S218 EEGTCANsSEMFLPL (in vitro)
- SOX2: T116 KYRPRRktktLMkKD in SOXp (in vivo and in vitro)
- LMNA: S404 RsRGRAssHssQtQG (in vivo and in vitro); S301 QsRIRIDsLsAQLsQ in Filament (in vivo)
- SSH1: T826 AGLVRKHtKELERLK (in vivo and in vitro)
- AGAP2: S472 RNLARALsTDCTPSG (in vivo and in vitro); S629 THLSRVRsLDLDDWP in ArfGap (in vivo and in vitro)
- TOPBP1: S1159 EERARLAsNLQWPSC (in vivo and in vitro)
- CASP9: S196 kLRRRFssLHFMVEV in Peptidase_C14 (in vivo and in vitro)
- RAF1: S259 sQRQRststPNVHMV (in vivo)
- EYA1 (EYA transcriptional coactivator and phosphatase 1): S299 SDRLRRGsDGKsRGR (in vivo)
- CDKN1C: T310 GVGsVEQtPRKRLR_ (in vivo and in vitro); S282 FFAkRKRsAPEKSSG (in vivo and in vitro)
- BTK (Bruton tyrosine kinase): S51 FERGRRGsKKGsIDV in PH (in vivo); T495 EMRHRFQtQQLLEMC in PK_Tyr_Ser-Thr (in vivo)
- ADRB2 (adrenoceptor beta 2): S346 LLCLRRssLKAyGNG (in vivo and in vitro)
- FLNC: S2233 LGRERLGsFGsItRQ in Filamin (in vitro)
- RPS3A: T10 VGKNKRLtKGGKKGA (in vivo); S112 LTRDkMCsMVKKWQT in Ribosomal_S3Ae (in vivo); T88 FRkFkLItEDVQGkN in Ribosomal_S3Ae (in vivo)
- ZNF322: S224 EKSYRHRsAFIVHKR in zf-C2H2 (in vivo and in vitro); T262 IVHQRVHtGEkPYKC (in vivo and in vitro); T150 LVHQRSHtGEKPYLC (in vivo and in vitro); T234 IVHKRVHtGEkPYKC (in vivo and in vitro)
- BCL2L11: S87 FIFMRRSsLLSRSss (in vivo, mouse kinase); S87 FIFMRRSsLLSRSss (in vitro)
- SYTL1: S241 RMLsSSSsVSSLNSS (in vivo)
- ARFIP2: S260 GTRGRLEsAQATFQA in Arfaptin (in vivo and in vitro)
- CLK2: S34 HKRRRSRsWSSSSDR (in vivo and in vitro); T127 RRRRRSRtFSRSSSQ (in vivo and in vitro)
- RICTOR: T1135 NRRIRtLtEPsVDFN in RICTOR_phospho (in vivo)
- TENT2: S116 LsGERRYsMPPLFHT (in vitro); S110 VNQIVPLsGERRYsM (in vitro)
- LTB4R2: T324 GGRSREGtMELRTTP in TM (in vivo and in vitro)
- CCT2: S260 GsRVRVDstAkVAEI in Cpn60_TCP1 (in vivo and in vitro)
- HTRA2: S212 RVRVRLLsGDTYEAV in Trypsin_2; Peptidase_M50 (in vivo and in vitro)
- PDCD4: S67 kRRLRKNssRDsGrG (in vivo and in vitro); S457 RGRKRFVsEGDGGRL (in vivo and in vitro)
- DIABLO: S67 AQkSEPHsLSSEALM in Smac_DIABLO (in vivo and in vitro)
- RPL13 (ribosomal protein L13): S106 DPrRRNkstEsLQAN in Ribosomal_L13e (in vivo)
- PCK1: S90 RDVARIEsktVIVTQ in PEPCK_N (in vivo and in vitro)
- NIBAN1: S602 AsPARRAsAILPGVL (in vivo and in vitro)
- NHERF1: T156 ELRPRLCtMKKGPsG in PDZ (in vivo and in vitro)
- GATA1: S310 QtRNRKAsGkGkkkR (in vivo and in vitro)
- ZYX: S142 PQPREKVssIDLEId (in vivo and in vitro)
- KMT2D: S1331 RGRARLKsTASSIET (in vitro)
- KAT6A: T369 RGRKRKItLSSQSAS (in vivo and in vitro)
- SRSF3: S128 FsRsRsRsLsRDRRR (in vivo); S130 RsRsRsLsRDRRRER (in vivo); S122 SPRRRsFsRsRsRsL (in vivo); S138 RDRRRERsLsRERNH (in vivo); S140 RRRERsLsRERNHKP (in vivo)
- EMSY: S209 RKRRRtNsssssPVV (in vivo and in vitro)
- TERT: S824 AVRIRGKsYVQCQGI in RVT_1 (in vitro); S227 GARRRGGsASRSLPL (in vivo and in vitro)
- ADAR: T1033 RLGERLRtMSCSDKI in A_deamin (in vivo and in vitro)
- YAP1: S127 PQHVRAHssPAsLQL (in vivo and in vitro)
- GSK3A: S21 sGrARtssFAEPGGG (in vitro)
- RGCC: S45 ERMKRRSsAsVSDSS in RGCC (in vitro)
- RARA: S96 FVCQDKSsGYHYGVS in zf-C4 (in vivo and in vitro)
- H2BC3: S36 RKRsRkEsysIyVyk in Histone (in vitro)
- GATA2: S401 QTRNRKMsNKSKKSK (in vitro)
- HK2: T473 QHRARQktLEHLQLS in Hexokinase_1 (in vivo)
- DNMT1: S143 RtPRRsksDGEAkPE (in vivo and in vitro)
- BMI1: S316 ANRPRKssVNGSSAT (in vivo and in vitro)
- EPRS1: S999 NQGGGLsssGAGEGQ (in vivo and in vitro)
- INVS: T866 ARRLEtstLSEDFQV (in vivo and in vitro); T864 SGARRLEtstLSEDF (in vivo and in vitro); S865 GARRLEtstLSEDFQ (in vivo and in vitro)
- PALLD: S1118 VRRPRsRsRDsGDEN (in vivo and in vitro)
- H2BC18: S36 RKRsRkEsysVyVyk in Histone (in vivo)
- HMOX1: S188 LYRSRMNsLEMtPAV in Heme_oxygenase (in vivo and in vitro)
- MASTL (microtubule associated serine/threonine kinase like): T299 QsRKRLAtSSAsSQS (in vivo)
- YWHAZ: S58 VVGARRssWRVVssI in 14-3-3 (in vivo and in vitro)
- PACS2: S437 GRRGRStsLKERQAA (in vivo)
- WNK1: T60 EYRRRRHtMDKDSrG (in vivo and in vitro)
- TBC1D1: T596 AFRRRANtLsHFPIE (in vitro)
- H2BC11: S36 RKRSRkEsysIyVyk in Histone (in vivo)
- CYTH2: T276 LGGGRVKtWKRRWFI in PH (in vitro)
- VIM: S39 ttstrtysLGsALrP in Filament_head (in vivo and in vitro)
- KCNH2: T897 SFRRRtDtDtEQPGE (in vivo)
- RANBP3: S126 VKRERtssLtQFPPs (in vivo and in vitro)
- H3C1: T45 PHryrPGtVALrEIR in Histone (in vivo and in vitro)
- TARBP2: S283 ILSLRsCsLGsLGAL (in vitro)
- MAZ: T385 kDRLRAHtVRHEEKV (in vivo and in vitro)
- DEPDC5: S1530 QQRRRRNstSSTNQN in DEPDC5_CTD (in vivo)
- DBNL: S269 KQKERAMsttsIssP (in vitro); T291 PFLQkQLtQPEtHFG (in vitro)
- MAP3K11: S674 PGRERGEsPTtPPTP (in vivo and in vitro); T477 HVRRRRGtFKRSKLR (in vivo and in vitro)
- FBXO31: S33 AETAAADsEPDtDPE (in vitro)
- FOXG1: T279 KLRRRsttsRAKLAF (in vivo)
- ATG4B: S34 WILGRKYsIFTEkDE (in vivo)
- FANCA: S1149 CLRSRDPsLMVDFIL (in vitro)
- ARHGAP22: S16 ARRARsKsLVMGEQS (in vitro)
- ITGB3: T779 LyKEAtstFTNItyR in Integrin_b_cyt (in vitro)
- RAB3IP: S165 LSRLRsPsVLEVREK (in vivo and in vitro)
- PANK4: T406 AQRARsGtFDLLEMD (in vivo and in vitro)
- PRPF19: T193 ERKKRGktVPEELVk (in vivo, rat kinase)
- FOXO1 (forkhead box O1): S256 sPrRrAAsMDNNskF (in vivo and in vitro); T24 LPRPRsCtWPLPRPE (in vivo and in vitro); S319 TFRPRtssNAstIsG (in vivo and in vitro)
- FOXO4: S262 TFRPRSssNAsSVsT (in vivo and in vitro); T32 QsRPRsCtWPLPRPE (in vivo and in vitro); S197 APRRRAAsMDsSSKL (in vivo and in vitro)
- SLC7A11: S26 NVNGRLPsLGNkEPP (in vivo and in vitro)
- YBX1: S102 NPRKyLrsVGDGEtV in CSD (in vivo and in vitro); S209 YGrrPQysNPPVQGE (in vitro)
- CELF1 (CUGBP Elav-like family member 1): S28 GQVPrtWsEkDLREL in RRM_1 (in vitro)
- MTOR: S2448 RsRtRtDsysAGQsV (in vivo and in vitro); T2446 NKRsRtRtDsysAGQ (in vitro)
- IWS1: T721 QRRRMNstGGQtPRR (in vitro); S720 PQRRRMNstGGQtPR (in vitro)
- CFLAR: S273 LLRDTFTsLGYEVQK in Peptidase_C14 (in vivo)
- CASTOR1: S14 EHRVRVLsVARPGLW in Castor1_N (in vivo and in vitro)
- BAD: S99 PFrGrsRsAPPNLWA in Bcl-2_BAD (in vivo and in vitro)
- NR3C1: S134 ANLNRstsVPENPkS in GCR (in vivo and in vitro)
- NSD2: S172 ARRNRKRsIKyDsLL (in vivo and in vitro)
- ACLY: S455 PAPsRtAsFsEsRAD (in vivo); T447 NAsGststPAPsRtA (in vivo); S451 ststPAPsRtAsFsE (in vivo)
- TTC3: S378 AYTPRsLsAPIFTTS (in vivo and in vitro)
- GAB2: S159 LLRERKSsAPSHsSQ (in vivo and in vitro)
- UBE2S: T152 AARARLLtEIHGGAG in UQ_con (in vivo and in vitro)
- NUAK1: S600 PARQRIRsCVsAENF (in vivo and in vitro)
- USP33: T185 ELRARGLtGLKNIGN (in vivo)
- PTK2: S695 EERMRMEsRRQAtVs (in vivo and in vitro); T700 MEsRRQAtVsWDsGG (in vivo and in vitro)
- FAF1: S582 kLRIRtPsGEFLERR in UBX (in vivo and in vitro)
- IRS1: S629 VPsGRKGsGDyMPMs (in vivo and in vitro)
- TKT: T382 GCATRNRtVPFCsTF in Transket_pyr (in vitro); S387 NRtVPFCsTFAAFFT in Transket_pyr (in vivo)
- BCL3: S41 kRPLRAPsPEPAAPR (in vitro, mouse kinase); S41 kRPLRAPsPEPAAPR (in vivo)
- EZH2: S21 CWRKRVKsEyMRLRQ (in vivo and in vitro)
- BRAF (B-Raf proto-oncogene, serine/threonine kinase): S365 GQRDRsssAPNVHIN (in vitro); S429 PQRERKsssssEDRN (in vitro)
- CBX3: T89 AGkEkDGtKRksLsD (in vivo); T55 FLkWkGFtDADNtWE in Chromo (in vivo)
- NDRG2: T348 GNRsRsRtLsQssEs (in vitro); S332 LsRsRtAsLtsAAsV (in vitro)
- ZFP36L1: S92 RFRDRsFsEGGERLL in Tis11B_N (in vivo and in vitro); S203 PRLQHsFsFAGFPSA (in vitro)
- DNM1L: S616 PIPIMPAsPQKGHAV (in vivo)
- SIRT6: S338 PKRERPtsPAPHRPP (in vivo and in vitro)
- COPS6: S60 DHWIRMRsQEGRPVQ in JAB (in vivo and in vitro)
- MDM2: S186 RQRkRHksDsIsLsF (in vivo and in vitro); S188 RkRHksDsIsLsFDE (in vivo and in vitro); S166 SsRRRAIsEtEENsD (in vivo and in vitro)
- TP53RK: S250 RLRGRKRsMVG____ (in vivo and in vitro)
- PYGO2: S48 PEKKRRKsNtQGPAY (in vivo and in vitro)
- HTT: S419 GGRsRsGsIVELIAG (in vivo and in vitro)
- ITCH: S257 PsRPPRPsRPPPPTP (in vivo and in vitro)
- BABAM1: S29 EPRPRtRsNPEGAED (in vivo and in vitro)
- CHUK: T23 EMRERLGtGGFGNVC in Pkinase (in vivo and in vitro)
- ADARB1: T553 LQGERLLtMSCSDKI in A_deamin (in vivo and in vitro)
- RPS3: T70 GrrIrELtAVVQkRF in KH_2 (in vivo, rat kinase); T70 GrrIrELtAVVQkRF in KH_2 (in vivo and in vitro)
- ACIN1: S1180 GPRsRsRsRDRRRKE in RSB_motif (in vivo)
- PARK7 (Parkinsonism associated deglycase): T125 GFGSKVTtHPLAkDk in DJ-1_PfpI (in vivo)
- KHSRP: S193 GLPERsVsLtGAPEs in KH_1 (in vivo)
- PKM: S222 AVDLPAVsEkDIQDL in PK (in vivo and in vitro); S97 NVrtAtEsFAsDPIL in PK (in vitro); S37 MCRLDIDsPPItARN (in vitro); S202 tEVENGGsLGskkGV in PK (in vitro)
- PAK6: S113 TSRRRAQsLGLLGDE (in vitro, mouse kinase)
- ILF3: S647 rGrGRGGsIRGRGRG (in vivo and in vitro)
- PHF20: S265 RKRGRPPsIAPTAVD in DUF3776 (in vitro); S291 ELRRRKIsKGCEVPL (in vivo and in vitro)
- RPS6KA3: T115 KVRDRVRtKMERDIL (in vivo and in vitro); S19 KMAVEsPsDSAENGQ (in vivo and in vitro)
- SP1 (Sp1 transcription factor): S42 FsQARSSsTGsSSSt (in vivo and in vitro); S698 CPkRFMRsDHLskHI in zf-C2H2 (in vivo and in vitro); T679 ELQRHKRtHtGEkkF in zf-C2H2 (in vivo and in vitro)
- TWIST1 (twist family bHLH transcription factor 1): T121 NVRERQRtQsLNEAF in HLH (in vivo and in vitro); S42 GGRkRRSsRRsAGGG (in vivo and in vitro); S123 RERQRtQsLNEAFAA in HLH (in vivo and in vitro)
- CARD11: S652 LERPFRPsVtsVGHV (in vitro); S558 MQPPRsRssIMsITA (in vitro); S644 NLMFRKFsLERPFRP (in vitro)
- UPF1: T151 FCNGRGNtSGSHIVN in UPF1_Zn_bind (in vivo and in vitro)
- NCF1: S304 GAPPRRssIRNAHsI in NECFESHC (in vitro); S328 QDAYRRNsVRFLQQR in NECFESHC (in vitro)
- ATXN1: S775 AtRKRRWsAPESRKL (in vivo and in vitro)
- USP35: S613 CRRRRLGsVMRPTED in UCH (in vivo)
- TSC2: S981 AFRCRSIsVSEHVVR (in vivo); T1462 GLrPrGytISDsAPs (in vivo and in vitro); S939 sFRARstsLNERPKs (in vivo)
- WEE1: S642 KKMNRSVsLtIy___ (in vivo)
- CSNK2A1: T13 PsRARVytDVNtHRP (in vivo and in vitro)
- DLC1: S766 VTRTRsLsACNKRVG (in vivo and in vitro); S735 MVRKRsVsNstQtSS (in vivo and in vitro); S1004 RHRLRWHsFQSSHRP (in vivo and in vitro)
- SUMO1: T76 QrIADNHtPkELGME in Rad60-SLD (in vivo and in vitro)
- MAPKAP1: T86 GIRRRsNtAQRLERL in SIN1 (in vivo)
- SKI (SKI proto-oncogene): T458 QPRKRKLtVDTPGAP (in vivo and in vitro)
- HJURP: S486 GLEtRRLsLPssKAK (in vitro)
- NPM1: S48 QLsLrTVsLGAGAkD in Nucleoplasmin (in vivo and in vitro)
- PANK2: S189 TRRDRLGsysGPtsV (in vivo and in vitro); S169 PLRRRAssAsVPAVG (in vivo and in vitro)
- CABLES1: T415 AFGARRNtIDstSsF (in vivo and in vitro); T309 APLRRCRtLsGsPRP (in vivo and in vitro)
- CCNF: S577 TKRKRENsLQEDRGS (in vivo and in vitro); T31 RRRPRNLtILSLPED (in vivo and in vitro)
- SRPK2: T492 PSHDRSRtVsAsstG (in vivo and in vitro)
- GJA1: S373 RAssRAssRPRPDDL (in vivo and in vitro)
- RARG: S371 YARRRRPsQPYMFPR in Hormone_recep (in vivo)
- LONP1 (lon peptidase 1, mitochondrial): S181 NESDVVEsLDEIyHT in LON_substr_bdg (in vivo and in vitro); S173 VFLKRDDsNESDVVE in LON_substr_bdg (in vivo and in vitro)
- CARHSP1: S52 tRRtrtFsAtVRAsQ (in vivo and in vitro)
- NCOR1: S1450 tVRSRHtsVVsSGPs (in vivo and in vitro)
- AURKB (aurora kinase B): T73 DILTRHFtIDDFEIG (in vivo and in vitro)
- HSPA1B: S631 AQGPkGGsGsGPtIE (in vivo and in vitro)
- USP4: S445 NHRLRNDsVIVDTFH in UCH (in vivo and in vitro)
- CHEK1: S280 AKRPRVtsGGVsEsP (in vivo and in vitro)
- USP14: S432 THQGRSSsSGHyVSW in UCH (in vivo and in vitro)
- TIFA (TRAF interacting protein with forkhead associated domain): T9 tSFEDADtEEtVTCL (in vitro)
- MDM4: S367 PDCRRtIsAPVVRPk (in vivo and in vitro)
- RNF11: T135 DWLMRSFtCPSCMEP in zf-RING_2 (in vivo)
- CREB1: S119 EILsRRPsyRkILND in pKID (in vivo)
- PFKFB3: S461 NPLMRRNsVtPLAsP (in vivo and in vitro)
- PIKFYVE: S318 LsLDRsGsPMVPSyE (in vivo); S307 PARNRsAsItNLsLD (in vivo and in vitro)
- TIAM1: S231 sTCQRANsLGDLYAQ (in vivo and in vitro)
- NR4A1: S351 GRRGRLPsKPKQPPD (in vivo, mouse kinase); S351 GRRGRLPsKPKQPPD (in vivo and in vitro)
- MST1R: S1394 VRRPRPLsEPPRPT_ (in vivo and in vitro)
- METTL1: S27 YYRQrAHsNPMADHT (in vivo and in vitro)
- PCGF2: T334 TSRGRKMtVNGAPVP (in vivo and in vitro)
- NGEF: S18 KTRRKsAsDQWNTDN (in vivo); S16 LEKTRRKsAsDQWNT (in vivo)
- AKT1S1: T246 LPRPRLNtsDFQkLK in PRAS (in vitro, mouse kinase); T246 LPRPRLNtsDFQkLK in PRAS (in vivo and in vitro)
- ACOT4: S392 GGEPRAHskAQEDAW in BAAT_C (in vivo and in vitro)
- PEA15: S116 kDIIRQPsEEEIIKL (in vivo and in vitro)
- LARP6: S451 QEKsPGtsPLLsRKM (in vivo and in vitro)
- SH3RF1: S304 KNTKKRHsFtsLtMA (in vitro)
- ESR1: S167 GGRERLAsTNDkGSM in Oest_recep (in vivo and in vitro); S305 IkRSkkNsLALSLtA (in vitro)
- PHB2: S91 RARPRkIssPTGSkD in Band_7 (in vivo and in vitro); S176 TERAKDFsLILDDVA in Band_7 (in vivo and in vitro)
- NOS3 (nitric oxide synthase 3): S615 SYKIRFNsISCSDPL in Flavodoxin_1 (in vitro); S1177 TSRIRtQsFsLQERQ (in vivo and in vitro)
- MAP3K5: S83 ATRGRGssVGGGSrR (in vivo and in vitro)
- GSK3B: S9 SGRPRttsFAEsCkP (in vivo and in vitro)
- ZRANB1 (zinc finger RANBP2-type containing 1): S78 SARPRVksSYSMENA (in vivo and in vitro); T117 QRRTRsPtESPQSSG (in vivo and in vitro)
- DOCK6: S1194 GQRsRLAsMLDSDTE (in vivo and in vitro)
- STK4: T183 DtMAkRNtVIGTPFW in Pkinase (in vivo); T120 IIRLRNktLTEDEIA in Pkinase (in vivo and in vitro); T387 tMKRRDEtMQPAKPs (in vivo and in vitro)
- PHB1: T258 LSRSRNItyLPAGQs (in vivo)
- RBM8A: S168 GGRRRsRsPDRRRR_ (in vivo)
- RAC1: S71 yDRLRPLsYPQTDVF in Ras (in vitro)
- PIK3R6 (phosphoinositide-3-kinase regulatory subunit 6): T607 SHRPREVtVsLRAtG in PI3K_1B_p101 (in vitro)
